Malonyl-CoA biosynthesis in Buxus microphylla (Littleleaf boxwood) (Japanese boxwood)

Class: Lipid metabolism

Sub-pathway: malonyl-CoA from acetyl-CoA
Step 1 of 1: Acetyl-coenzyme A carboxylase carboxyl transferase subunit beta, chloroplastic, gene accD, UniProt A6MM45, EC 2.1.3.15
  N(6)-carboxybiotinyl-L-lysyl-[protein] + acetyl-CoA = N(6)-biotinyl-L-lysyl-[protein] + malonyl-CoA [RHEA:54728]
  Cofactors: Zn(2+)
  Location: Plastid, chloroplast stroma
  Evidence for the pathway: by sequence model
